4alpha-hydroxy-5,6,7,8-tetrahydrobiopterin (cpd24598) in ModelSEED biochemistry

formula C9H15N5O4, charge 0, mass 257.0; SMILES C[C@H](O)[C@H](O)[C@H]1CN=C2N=C(N)NC(=O)[C@]2(O)N1; InChIKey KJKIEFUPAPPGBC-XXKOCQOQSA-N

Synonyms: (6R)-6-(L-erythro-1,2-dihydroxypropyl)-5,6,7,8-tetrahydro-4a-hydroxypterin; (6R)-4a-hydroxy-tetrahydrobiopterin; 4a-hydroxy-5,6,7,8-tetrahydrobiopterin; 4a-hydroxy-L-erythro-5,6,7,8-tetrahydrobiopterin; 4a-hydroxy-tetrahydropterin; 4alpha-hydroxy-tetrahydrobiopterin; 4alpha-hydroxy-tetrahydropterin; 6R)-6-(L-erythro-1,2-dihydroxypropyl)-5,6,7,8-tetrahydro-4alpha-hydroxypterin

MetaCyc CPD-5881

Formed in:
- O2 + L-Phenylalanine + TETRA-H-BIOPTERIN => L-Tyrosine + 4alpha-hydroxy-5,6,7,8-tetrahydrobiopterin (rxn20538, EC 1.14.16.1)
- O2 + L-Tryptophan + TETRA-H-BIOPTERIN => 5-HTP + 4alpha-hydroxy-5,6,7,8-tetrahydrobiopterin (rxn27395, EC 1.14.16.4)
- O2 + L-Tyrosine + TETRA-H-BIOPTERIN => L-Dopa + 4alpha-hydroxy-5,6,7,8-tetrahydrobiopterin (rxn27400, EC 1.14.16.2)
- O2 + L-Phenylalanine + Tetrahydrobiopterin => L-Tyrosine + 4alpha-hydroxy-5,6,7,8-tetrahydrobiopterin (rxn42194)
- O2 + L-Phenylalanine + Tetrahydrobiopterin => 4alpha-hydroxy-5,6,7,8-tetrahydrobiopterin + 3-Hydroxy-L-phenylalanine (rxn43390, EC 1.14.16.7)
- O2 + L-Tryptophan + Tetrahydrobiopterin => 5-HTP + 4alpha-hydroxy-5,6,7,8-tetrahydrobiopterin (rxn45418, EC 1.14.16.4)
- O2 + L-Tyrosine + Tetrahydrobiopterin => L-Dopa + 4alpha-hydroxy-5,6,7,8-tetrahydrobiopterin (rxn47244, EC 1.14.16.2)
- O2 + Tetrahydrobiopterin + Tyramine => Dopamine + 4alpha-hydroxy-5,6,7,8-tetrahydrobiopterin (rxn59483)
Consumed in:
- 4alpha-hydroxy-5,6,7,8-tetrahydrobiopterin => H2O + BIOPTERIN (rxn24515, EC 4.2.1.96)
- 4alpha-hydroxy-5,6,7,8-tetrahydrobiopterin <=> H2O + 7,8-Dihydrobiopterin (rxn46151)
- 4alpha-hydroxy-5,6,7,8-tetrahydrobiopterin <=> H2O + Dihydrobiopterin (rxn57130)